Text mining of the figure suggests these Homo sapiens genes: CD24, NFKB2, IL12B, IL2, CXCL8, IL6, TNF, CCL2, IL18, SIGLEC10, IL6ST

Caption: Exosomes carrying CD24, named EXO-CD24, combine advantages of both exosomes as a novel drug delivery platform and CD24 as a potent immune checkpoint surveillance molecule. CD24 interacts with both DAMPs and Siglec 10. CD24’s link to DAMPs prevents them from binding to the TLRs, therefore inhibiting the NF-ĸB pathway that induces the production of cytokines and chemokines. At the same time, the CD24-Siglec 10 axis negatively regulates the activity of NF-ĸB through ITIM domains associated with SHP-1. While CD24 interacts with DAMPs and Siglec 10, it does not affect immune recognition through PAMPs, thereby allowing the innate immune response to achieve viral clearance. CD24, Cluster of differentiation 24; DAMPs, damage-associated molecular patterns; ITIM, immunoreceptor tyrosine-based inhibition motif; NF-κΒ, nuclear factor-κΒ; PAMPs, pathogen-associated molecular patterns; Siglec 10, sialic acid binding immunoglobulin-like lectin 10; SHP-1, SRC homology 2-domain-containing protein tyrosine phosphatase 1; TLR, Toll-like receptor. Created with BioRender.com (accessed on 7 September 2022).
Paper: Insights into CD24 and Exosome Physiology and Potential Role in View of Recent Advances in COVID-19 Therapeutics: A Narrative Review. Georgios Tsioulos, et al. Life (Basel). 2022 Oct;12(10):1472. PMC9604962, F2
Pathway figure: Insights into CD24 and Exosome Physiology and Potential Role in View of Recent Advances in COVID-19 Therapeutics: A Narrative Review
